A compound

Properties:
* Formula: C5H6OSR2

Reactions:
* Very-long-chain (3R)-3-hydroxyacyl-[acyl-carrier protein] <=> this compound + H2O (R13264, EC 4.2.1.-)
* Very-long-chain acyl-[acyl-carrier protein] + NAD+ <=> this compound + NADH + H+ (R13265, EC 1.3.1.118)

Pathways:
* Mycolic acid biosynthesis (map00074)
* Metabolic pathways (map01100)
* Biosynthesis of secondary metabolites (map01110)

Modules:
* Meromycolic acid biosynthesis, initiation and elongation FAS II (KasA) (M00885)
* Meromycolic acid biosynthesis, initiation and elongation FAS II (KasA and KasB) (M00886)

Name of this compound: Very-long-chain trans-2-enoyl-[acyl-carrier protein]
KEGG compound C22864
Also called: Very-long-chain trans-2-enoyl-[acp]

Comment:
* Generic compound in reaction hierarchy
* S-R = acyl-carrier protein

Cross-references:
* PubChem: 497620216
